MNXR175576: MOXXANAU-RXN.c

Reaction: chloroacetaldehyde (MNXM1816) + a reduced two electron carrier (MNXM36) = 2-chloroethanol (MNXM2318) + Acceptor (MNXM8975)
Not balanced or not checked.
EC numbers: 1.1.99.-

The same reaction in each source database:
- ModelSEED rxn20211 (MOXXANAU-RXN.c): 2-Chloroethanol + Acceptor = 2-Chloroethanal + Donor-H2
